Organism: Homo sapiens
Category: Metabolite Pathway / Metabolic

Compounds and other labels in the diagram
Amino acids; Protein

Pathway: Interferon alfacon-1 Drug Metabolism (SMP0127760)